Glutamine Utilization and GABA Shunt

Organism: Toxoplasma gondii ME49
Source: Library of Apicomplexan Metabolic Pathways (LAMP)

Intracellular and extracellular parasites can utilize glutamine in addition to glucose as source of carbon under normal growth conditions. It has been thought for a long time that T. gondii relies on glucose as the only carbon source from host for its metabolism. It has been recently found neither the host glucose nor is the glucose transporter essential to the growth of parasites in vitro. The genetic disruption of the parasite glucose uptake in the intracellular parasites had no effect on growth and the egressed parasites lacking glucose transporters showed restored gliding motility when glutamine was supplemented in the media [1]. This suggests that T. gondii tachyzoites can utilise glutamine in response to glucose starvation.
The uptake and catabolism of glutamine has also been observed in the malaria parasites, Plasmodium species. The TCA cycle plays a minor role in the asexual blood-stages of Plasmodium falciparum, although the genome encodes all essential genes for functional TCA cycle. It is also known that the TCA cycle is disconnected from glycolysis, especially with the presence of pyruvate dehydrogenase (PDH) complex in apicoplast. It has been identified by Olszewski et al that TCA metabolism is not a cyclical pathway at least in the intraerythrocytic stages and it forms a branched pathway. It was evident from metabolic profiling that glutamine was used as a carbon source by Plasmodium and 2-oxoglutarate, an intermediate of TCA metabolism was generated from it. This bifurcated pathway is essential to the mitochondrial generation of acetyl-CoA as opposed to the conventional PDH complex apicoplast. This mitochondrial acetyl-CoA is utilized in the histone acetylation opposed to glucose-derived acetyl-CoA for amino sugar acetylation [2].
The presence of PDH complex in apicoplast in T. gondii and many other apicomplexans as opposed its mitochondrial location in other organisms suggests the disconnection of glycolysis from TCA cycle. Studies have suggested that both the isoforms of NADH dehydrogenase are essential for the growth of T. gondii and even single knockout mutants displayed a decreased replication rate and also decreased mitochondrial membrane potential [3]. The mitochondrial respiratory chain has also been proved to be essential in Plasmodium yoeli as the inhibition of electron transport and mitochondrial depolarization with atovaquone treatment caused cellular damage and death [4]. The same effect was observed with atovaquone in T. gondii [5]. All these evidence suggest that the respiratory chain and oxidative phosphorylation are functional in apicomplexans T. gondii and Plasmodium species, although the pathway differs in several aspects from that of the hosts [6]. Although the functional respiratory chain is essential for parasite survival, the conditional knockout of the TCA cycle enzyme, succinyl-CoA synthetase resulted only in 30% reduction in growth rate and no alteration in the mitochondrial membrane potential was observed. This suggests that functional TCA cycle is not essential for parasite replication.
Metabolic profiling studies by MacRae et al showed that glucose is catabolised through a complete functional TCA cycle in intracellular and egressed tachyzoites. The inhibition of the TCA cycle enzyme citrate synthase also resulted in the partial inhibition of apicoplast-based de novo fatty acid biosynthesis pathway. Fatty acid biosynthesis pathway requires the reducing equivalent NADPH and it was suggested that TCA cycle enzymes replenish NADPH [7]. Immuno-localization studies showed that T. gondii aconitase enzyme is dually targeted to mitochondria and apicoplast and one of the two isoforms of isocitrate dehydrogenase (ICDH1) exhibits apicoplast localization [8]. This shows that citrate is not only a substrate for mitochondria-based TCA cycle and energy production and a partial TCA pathway also exists in the apicoplast. Therefore, aconitase and isocitrate dehydrogenase will catalyse the production of 2-oxoglutarate in the apicoplast, also leading to regeneration of NADPH. There were no experimental studies carried out to localise one of the two isoforms of citrate synthase, while the other isoform is localised to mitochondria [9]. Therefore, it is not clear whether citrate produced in the mitochondria is transported to apicoplast, where the remainder of the pathway takes place or the citrate is produced de novo in the apicoplast. This pathway has been drawn with available evidence and therefore it is drawn on the assumption that mitochondrial citrate is transported to the apicoplast.
The T. gondii, P. falciparum and Neospora caninum genomes possess genes putatively annotated as lysine decarboxylase previously. These proteins contain pyridoxal phosphate-dependent amino acid decarboxylase domains which share conserved domains with members of the bacterial amino acid decarboxylase superfamily [10]. The product of lysine decarboxylase enzyme, cadaverine was not detectable in the metabolic profiling studies. Experimental studies carried out with the null mutant of this gene in T. gondii had undetectable levels of GABA and elevated levels of glutamate. This was also accompanied by changes in the levels of other metabolites involved in central carbon metabolism. The lack of glutamine decarboxylase (GAD) activity in this null mutant suggests that this is the only gene in T. gondii genome that encodes GAD. In addition, the GAD activity was only observed even in wild life parasites when lysates were supplemented with ATP. This suggests that the activation of this enzyme requires ATP. MacRae et al also suggests the presence of genes for other genes of GABA shunt. These include glutamate transamidase, putatively annotated as ornithine transamidase, succinic-semialdehyde dehydrogenase and a GABA transporter, electronically annotated to contain sodium:neurotransmitter transporter domain. Homologs of these genes were also identified in the closest Coccidian N. caninum as well as P. falciparum. The experimental results also showed that although GABA shunt is important in parasite fitness, it is not essential for survival of parasites. It was also evident that GABA shunt is required to sustain normal motility in nutrient-deprived conditions. In addition, the tachyzoites stages utilize GABA and is not actively secreted opposed to release of GABA in bradyzoite stages [7]. The secretion of GABA in bradyzoite may also be responsible for behavioural changes in T. gondii infected individuals [11,12,13].

Sources and fates of metabolites:
- substrate Glutamine, from Host
- product GABA, used in Host
- substrate Citrate, from Tricarboxylic acid (TCA) cycle
- product Succinate, used in Tricarboxylic acid (TCA) cycle
- substrate NADP(+), from Fatty acid biosynthesis in the apicoplast
- product NADPH, used in Fatty acid biosynthesis in the apicoplast
- substrate Glutamate, from Glutamate metabolism
- product 2-oxoglutarate, used in Tricarboxylic acid (TCA) cycle
- substrate 2-oxoglutarate, from Tricarboxylic acid (TCA) cycle

Enzymes:
- Isocitrate dehydrogenase (ICDH1); EC Number: 1.1.1.42; Gene ID: TGME49_266760; Protein localisation: Apicoplast; Localisation data source: Apiloc
- Succinate semialdehyde dehydrogenase; EC Number: 1.2.1.16; Gene ID: TGME49_257480; Protein localisation: Mitochondria; Localisation data source: Prediction
- Glutamate dehydrogenase; EC Number: 1.4.1.4; Gene ID: TGME49_293180; Protein localisation: Cytosol; Localisation data source: Prediction
- Glutamate transaminase; EC Number: 2.6.1.19; Gene ID: TGME49_269110
- Glutamate decarboxylase; EC Number: 4.1.1.15; Gene ID: TGME49_280700; Protein localisation: Mitochondria; Localisation data source: Prediction
- Aconitate hydratase; EC Number: 4.2.1.3; Gene ID: TGME49_226730; Protein localisation: Mitochondria, Apicoplast; Localisation data source: Apiloc
- Glutamate-ammonia ligase; EC Number: 6.3.1.2; Gene ID: TGME49_273490; Protein localisation: Mitochondria; Localisation data source: Prediction
- GABA transporter; EC Number: none; Gene ID: TGME49_208420; Protein localisation: Motochondrial membrane
- Oxoglutarate/malate transporter; EC Number: none; Gene ID: TGME49_274060; Protein localisation: Mitochondrial inner membrane; Localisation data source: Apiloc, GO annotation
- GABA transporter; EC Number: none; Gene ID: TGME49_285800
- Amino acid transporter; EC Number: none; Gene ID: TGME49_305470
